L-arabinan degradation in Aspergillus awamori (Black koji mold)

Class: Glycan metabolism

Member: Probable alpha-L-arabinofuranosidase A, gene abfA, UniProt Q96X54, EC 3.2.1.55
  Hydrolysis of terminal non-reducing alpha-L-arabinofuranoside residues in alpha-L-arabinosides.
  Location: Secreted
Member: Probable alpha-L-arabinofuranosidase B, gene abfB, UniProt Q9C4B1, EC 3.2.1.55
  Hydrolysis of terminal non-reducing alpha-L-arabinofuranoside residues in alpha-L-arabinosides.
  Location: Secreted
